Caption: The ubiquitin-proteasome pathway tags proteins with chains of ubiquitin to be degraded in the catalytic core of the proteasome. The ubiquitin E1 enzyme binds ubiquitin and transports it to the E2 enzyme. The E2 enzyme then transports the ubiquitin to the target substrate via the E3 ubiquitin ligase. Substrates (proteins) that are polyubiquitinated are degraded by the proteasome. Proteasomes regulate the concentration of particular proteins and degrade misfolded proteins. The proteasome is composed of the catalytic core 20S complex, which comprises α- and β-subunits, and two 19S regulatory complexes. Together with ATPases, these form the 26S proteasome. The degradation of the cellular proteins is a vital step in the regulation of various signal transduction pathways. The degradation process yields peptides which can then be further degraded into amino acids and used in synthesizing new proteins.
Paper: Development of Proteasome Inhibitors as Therapeutic Drugs. Samuel Troy Pellom, et al. J Clin Cell Immunol. ;Suppl 5:5-5. PMC3546515, F1
Pathway figure: Development of Proteasome Inhibitors as Therapeutic Drugs
